GHRH-GH-IGF signaling
KEGG network variation map nt06324, Homo sapiens
Category: Pathway view; Endocrine system

Members:
- GHRHR-PKA-GH signaling pathway (N00910): GHRH -> GHRHR -> GNAS -> ADCY -> cAMP -> PKA -> CREB => POU1F1 => (GH1,GH2)
- GH-Jak-STAT signaling pathway (N00907): GH -> GHR -> JAK2 -> STAT5 => IGF1
- IGF-IGF1R-RAS-ERK signaling pathway (N00233): IGF -> IGF1R -> GRB2 -> SOS -> RAS -> RAF -> MEK -> ERK
- GHRL-GHSR signaling (N01782): GHRL -> (GHSR,MRAP2) -> (GNA11,GNAQ)

Diseases:
- Isolated growth hormone deficiency (IGHD) (H02035)
